Detoxification
Mus musculus, MitoCarta3.0 (Rath et al. 2021, PMID:33174596)

Parent terms: is a Metabolism
Child terms with annotated genes: ROS and glutathione metabolism (27); Xenobiotic metabolism (23); Selenoproteins (5); Amidoxime reducing complex (4)

Members (1):
- Nit2 (nitrilase family, member 2)

Further genes annotated to more specific terms (50):
Abhd10, Acsm2, Acsm5, Aifm2, Akr1b10, Akr7a5, Aldh1b1, Aldh2, Aldh3a2, Aldh7a1, Aldh9a1, Bphl, Cat, Cbr3, Cyb5b, Cyb5r3, Dhrs2, Ephx2, Glrx2, Glyat, Gpx1, Gpx4, Gsr, Gstk1, Gstz1,
Hagh, Maoa, Maob, Mgst1, Mpst, Msra, Msrb2, Msrb3, Mtarc1, Mtarc2, Nit1, Oxr1, Prdx2, Prdx3, Prdx4, Prdx5, Prdx6, Prxl2a, Selenoo, Sod1, Sod2, Tst, Txn2, Txnrd1, Txnrd2
